ModelSEED biochemistry: EC 1.13.11 (part 2 of 2)

222 reactions.

O2 + Phenylpyruvate => CO2 + 2-Hydroxyphenylacetate
  Phenylpyruvate:oxygen oxidoreductase (hydroxylating,decarboxylating), rxn00999; EC 1.13.11.27; KEGG R01372; MetaCyc RXN-10815; Rhea 31107, 31108, 31109, 31110; also called 2-oxo-3-phenylpropanoate dioxygenase; phenylpyruvate dioxygenase
O2 + p-hydroxyphenylpyruvate => CO2 + Homogentisate
  4-Hydroxyphenylpyruvate:oxygen oxidoreductase (hydroxylating,decarboxylating), rxn01827; EC 1.13.11.27; KEGG R02521; MetaCyc 4-HYDROXYPHENYLPYRUVATE-DIOXYGENASE-RXN; BiGG 34HPPOR, HPPDO1, U57; Rhea 16189, 16190, 16191, 16192; also called (hydroxylating,decarboxylating); 4-Hydroxyphenylpyruvate:oxygen oxidoreductase; 4-hydroxyphenylpyruvate dioxygenase; 4-hydroxyphenylpyruvate:oxygen oxidoreductase (hydroxylating, decarboxylating)
O2 + p-hydroxyphenylpyruvate => CO2 + Homogentisate
  4-hydroxyphenylpyruvate dioxygenase, rxn32483; EC 1.13.11.27; KEGG R02521; MetaCyc 4-HYDROXYPHENYLPYRUVATE-DIOXYGENASE-RXN; BiGG 34HPPOR, HPPDO1, U57; Rhea 16189, 16190, 16191, 16192; also called (hydroxylating,decarboxylating); 4-Hydroxyphenylpyruvate:oxygen oxidoreductase; 4-Hydroxyphenylpyruvate:oxygen oxidoreductase (hydroxylating,decarboxylating); 4-hydroxyphenylpyruvate:oxygen oxidoreductase (hydroxylating, decarboxylating); obsolete duplicate of rxn01827, rxn32486, rxn37995
O2 + p-hydroxyphenylpyruvate => CO2 + Homogentisate
  4-HYDROXYPHENYLPYRUVATE-DIOXYGENASE-RXN.d, rxn32486; EC 1.13.11.27; KEGG R02521; MetaCyc 4-HYDROXYPHENYLPYRUVATE-DIOXYGENASE-RXN; BiGG 34HPPOR, HPPDO1, U57; Rhea 16189, 16190, 16191, 16192; also called (hydroxylating,decarboxylating); 4-Hydroxyphenylpyruvate:oxygen oxidoreductase; 4-Hydroxyphenylpyruvate:oxygen oxidoreductase (hydroxylating,decarboxylating); 4-hydroxyphenylpyruvate dioxygenase; obsolete duplicate of rxn01827, rxn32483, rxn37995
O2 + Phenylpyruvate => CO2 + 2-Hydroxyphenylacetate
  Phenylpyruvate:oxygen oxidoreductase (hydroxylating,decarboxylating), rxn33629; EC 1.13.11.27; KEGG R01372; MetaCyc RXN-10815; Rhea 31107, 31108, 31109, 31110; also called 2-oxo-3-phenylpropanoate dioxygenase; phenylpyruvate dioxygenase; obsolete duplicate of rxn00999, rxn38313, rxn38314
O2 + p-hydroxyphenylpyruvate => CO2 + Homogentisate
  4-HYDROXYPHENYLPYRUVATE-DIOXYGENASE-RXN.e, rxn37995; EC 1.13.11.27; KEGG R02521; MetaCyc 4-HYDROXYPHENYLPYRUVATE-DIOXYGENASE-RXN; BiGG 34HPPOR, HPPDO1, U57; Rhea 16189, 16190, 16191, 16192; also called (hydroxylating,decarboxylating); 4-Hydroxyphenylpyruvate:oxygen oxidoreductase; 4-Hydroxyphenylpyruvate:oxygen oxidoreductase (hydroxylating,decarboxylating); 4-hydroxyphenylpyruvate dioxygenase; obsolete duplicate of rxn01827, rxn32483, rxn32486
O2 + Phenylpyruvate => CO2 + 2-Hydroxyphenylacetate
  phenylpyruvate dioxygenase, rxn38313; EC 1.13.11.27; KEGG R01372; MetaCyc RXN-10815; Rhea 31107, 31108, 31109, 31110; also called 2-oxo-3-phenylpropanoate dioxygenase; Phenylpyruvate:oxygen oxidoreductase (hydroxylating,decarboxylating); obsolete duplicate of rxn00999, rxn33629, rxn38314
O2 + Phenylpyruvate => CO2 + 2-Hydroxyphenylacetate
  phenylpyruvate dioxygenase, rxn38314; EC 1.13.11.27; KEGG R01372; MetaCyc RXN-10815; Rhea 31107, 31108, 31109, 31110; also called 2-oxo-3-phenylpropanoate dioxygenase; Phenylpyruvate:oxygen oxidoreductase (hydroxylating,decarboxylating); obsolete duplicate of rxn00999, rxn33629, rxn38313
O2 + 2,3-Dihydroxybenzoate => 2 H+ + 2-Carboxy-cis,cis-muconate
  2,3-Dihydroxybenzoate:oxygen 2,3-oxidoreductase (decyclizing), rxn01095; EC 1.13.11.28; KEGG R01506; MetaCyc 1.13.11.28-RXN; Rhea 15369, 15370, 15371, 15372; also called 2,3-dihydroxybenzoate 2,3-dioxygenase; 2,3-dihydroxybenzoate 2,3-oxygenase
NADH + H+ + Stizolobate => NAD + 4-(L-Alanin-3-yl)-2-hydroxy-cis,cis-muconate 6-semialdehyde
  3,4-Dihydroxy-L-phenylalanine:oxygen 4,5-oxidoreductase (recyclizing), rxn03153; EC 1.13.11.29; KEGG R04598; also called (recyclizing); 3,4-Dihydroxy-L-phenylalanine:oxygen 4,5-oxidoreductase
NADPH + H+ + Stizolobate => NADP + 4-(L-Alanin-3-yl)-2-hydroxy-cis,cis-muconate 6-semialdehyde
  3,4-Dihydroxy-L-phenylalanine:oxygen 4,5-oxidoreductase (recyclizing), rxn03154; EC 1.13.11.29; KEGG R04599; also called (recyclizing); 3,4-Dihydroxy-L-phenylalanine:oxygen 4,5-oxidoreductase
O2 + L-Dopa => H+ + 5-(L-Alanin-3-yl)-2-hydroxy-cis,cis-muconate 6-semialdehyde
  3,4-Dihydroxy-L-phenylalanine:oxygen 2,3-oxidoreductase (recyclizing), rxn01495; EC 1.13.11.30; KEGG R02076; MetaCyc STIZOLOBINATE-SYNTHASE-RXN; Rhea 18465, 18466, 18467, 18468; also called (recyclizing); 3,4-Dihydroxy-L-phenylalanine:oxygen 2,3-oxidoreductase; stizolobinate synthase
NADH + H+ + Stizolobinate => NAD + 5-(L-Alanin-3-yl)-2-hydroxy-cis,cis-muconate 6-semialdehyde
  3,4-Dihydroxy-L-phenylalanine:oxygen 2,3-oxidoreductase (recyclizing), rxn03155; EC 1.13.11.30; KEGG R04600; also called (recyclizing); 3,4-Dihydroxy-L-phenylalanine:oxygen 2,3-oxidoreductase
NADPH + H+ + Stizolobinate => NADP + 5-(L-Alanin-3-yl)-2-hydroxy-cis,cis-muconate 6-semialdehyde
  3,4-Dihydroxy-L-phenylalanine:oxygen 2,3-oxidoreductase (recyclizing), rxn03156; EC 1.13.11.30; KEGG R04601; also called (recyclizing); 3,4-Dihydroxy-L-phenylalanine:oxygen 2,3-oxidoreductase
O2 + Arachidonate => 12(S)-HPETE
  arachidonate:oxygen 12-oxidoreductase, rxn01167; EC 1.13.11.31; KEGG R01596; MetaCyc ARACHIDONATE-12-LIPOXYGENASE-RXN; Rhea 10428, 10429, 10430, 10431; also called 12-lipoxygenase; 12S-lipoxygenase; 12delta-lipoxygenase; C-12 lipoxygenase
O2 + 2 2-Nitropropane => 2 Nitrite + 2 Acetone
  2-Nitropropane:oxygen 2-oxidoreductase, rxn00019; EC 1.13.11.32
O2 + Arachidonate => 15(S)-HPETE
  Arachidonate:oxygen 15-oxidoreductase, rxn01164; EC 1.13.11.33; KEGG R01593; MetaCyc ARACHIDONATE-15-LIPOXYGENASE-RXN; Rhea 16869, 16870, 16871, 16872; also called 15-lipoxygenase; arachidonate 15-lipoxygenase; linoleic acid omega6-lipoxygenase; omega6 lipoxygenase
O2 + Arachidonate => 5(S)-HPETE
  Arachidonate:oxygen 5-oxidoreductase, rxn01166; EC 1.13.11.34; KEGG R01595; Rhea 17485, 17486, 17487, 17488
5(S)-HPETE => H2O + LTA4
  arachidonate:oxygen 5-oxidoreductase, rxn02193; EC 1.13.11.34; KEGG R03058; Rhea 17961, 17962, 17963, 17964
O2 + Arachidonate => H2O + LTA4
  Arachidonate 5-lipoxygenase, rxn12169; EC 1.13.11.34; KEGG R08527; MetaCyc RXN-13395; Rhea 32307, 32308, 32309, 32310
O2 + Pyrogallol => 2 H+ + 4-Oxalocrotonate
  1,2,3-Trihydroxybenzene:oxygen 1,2-oxidoreductase (decyclizing), rxn02323; EC 1.13.11.35; KEGG R03246
O2 + Pyrogallol => 2 H+ + (2Z)-5-oxohex-2-enedioate
  pyrogallol 1,2-dioxygenase, rxn20645; EC 1.13.11.35; MetaCyc PYROGALLOL-12-OXYGENASE-RXN; also called 1,2,3-trihydroxybenzene:oxygen 1,2-oxidoreductase (decyclizing); pyrogallol 1,2-oxygenase
O2 + Pyrogallol => 2 H+ + (2Z,4E)-2-hydroxyhexa-2,4-dienedioate
  unnamed reaction, rxn40664; EC 1.13.11.35; MetaCyc PYROGALLOL-12-OXYGENASE-RXN
O2 + 5-Amino-4-chloro-2-(2,3-dihydroxyphenyl)-3(2H)-pyridazinone => 2 H+ + 5-Amino-4-chloro-2-(2-hydroxymuconoyl)-3(2H)-pyridazinone
  5-amino-4-chloro-2-(2',3'-dihydroxyphenyl)-3(2H)-pyridazinone 1',2'-oxidoreductase (decyclizing), rxn03157; EC 1.13.11.36; KEGG R04602; MetaCyc CHLORIDAZON-CATECHOL-DIOXYGENASE-RXN; Rhea 20449, 20450, 20451, 20452; also called 1,2-oxidoreductase (decyclizing); 5-Amino-4-chloro-2-(2,3-dihydroxyphenyl)-3(2H)-pyridazinone; 5-amino-4-chloro-2-(2,3-dihydroxyphenyl)-3(2H)-pyridazinone 1,2-oxidoreductase (decyclizing); chloridazon-catechol dioxygenase
O2 + Hydroxyquinol => 2 H+ + Maleylacetate
  Benzene-1,2,4-triol:oxygen 1,2-oxidoreductase (decyclizing), rxn02745; EC 1.13.11.37; KEGG R03891; MetaCyc RXN-10137; Rhea 19441, 19442, 19443, 19444, 35595, 35596; also called 4-hydroxycatechol 1,2-dioxygenase
O2 + Hydroxyquinol => 2 H+ + 3-Hydroxy-cis,cis-muconate
  Benzene-1,2,4-triol:oxygen 1,2-oxidoreductase (decyclizing), rxn02852; EC 1.13.11.37; KEGG R04061; MetaCyc HYDROXYQUINOL-12-DIOXYGENASE-RXN, RXN-17556; also called hydroxyquinol 1,2-dioxygenase; hydroxyquinol dioxygenase
O2 + 1-Hydroxy-2-naphthoate => H+ + trans-2'-Carboxybenzalpyruvate
  1-Hydroxy-2-naphthoate:oxygen 1,2-oxidoreductase (decyclizing), rxn02482; EC 1.13.11.38; KEGG R03466; MetaCyc 1.13.11.38-RXN; also called 1-hydroxy-2-naphthoate 1,2-dioxygenase; 1-hydroxy-2-naphthoate dioxygenase; 1-hydroxy-2-naphthoate-degrading enzyme; 1-hydroxy-2-naphthoic acid dioxygenase
O2 + 1-Hydroxy-2-naphthoate => H+ + cis-2'-Carboxybenzalpyruvate
  1-hydroxy-2-naphthoate:oxygen 1,2-oxidoreductase (decyclizing), rxn07472; EC 1.13.11.38; KEGG R07657; Rhea 14749, 14750, 14751, 14752
O2 + 3-Phenylcatechol => H+ + 2,6-Dioxo-6-phenylhexa-3-enoate
  Biphenyl-2,3-diol:oxygen 1,2-oxidoreductase (decyclizing), rxn02478; EC 1.13.11.39; KEGG R03462
O2 + 2,3-Dihydroxy-4'-chlorobiphenyl => H+ + 2-Hydroxy-6-oxo-6-(4'-chlorophenyl)-hexa-2,4-dienoate
  2,3-Dihydroxy-4'-chlorobiphenyl:oxygen 1,2-oxidoreductase (decyclizing), rxn03559; EC 1.13.11.39; KEGG R05245; also called (decyclizing); 2,3-Dihydroxy-4'-chlorobiphenyl:oxygen 1,2-oxidoreductase
O2 + 3-Chlorocatechol => H+ + 3-Chloro-2-hydroxymuconic semialdehyde
  3-chlorocatechol:oxygen 1,2-oxidoreductase (decyclizing), rxn07618; EC 1.13.11.39; KEGG R07827
O2 + 3-Phenylcatechol => H+ + 2-hydroxy-6-oxo-6-phenyl-2,4-hexadienoate
  2,3-dihydroxybiphenyl dioxygenase, rxn19238; EC 1.13.11.39; MetaCyc BIPHENYL-23-DIOL-12-DIOXYGENASE-RXN; Rhea 14413, 14414, 14415, 14416; also called biphenyl-2,3-diol 1,2-dioxygenase; biphenyl-2,3-diol dioxygenase; biphenyl-2,3-diol:oxygen 1,2-oxidoreductase (decyclizing); bphC (gene name)
O2 + Arachidonate => 8(R)-HPETE
  Arachidonate:oxygen 8-oxidoreductase, rxn01165; EC 1.13.11.40; KEGG R01594; Rhea 14985, 14986, 14987, 14988
O2 + Resacetophenone => Formate + 2 H+ + 4-Hydroxybenzoate
  2,4'-dihydroxyacetophenone oxidoreductase (C-C-bond-cleaving), rxn00968; EC 1.13.11.41; KEGG R01305; MetaCyc 1.13.11.41-RXN; also called (4-hydroxybenzoyl)methanol oxygenase; 2,4'-dihydroxyacetophenone dioxygenase
O2 + 4-Hydroxyphenacyl alcohol => Formate + 2 H+ + 4-Hydroxybenzoate
  2,4'-dihydroxyacetophenone oxidoreductase (C-C-bond-cleaving), rxn39287; EC 1.13.11.41; KEGG R01305; MetaCyc 1.13.11.41-RXN; Rhea 24416, 24417, 24418, 24419
O2 + 1,2-Bis(4-hydroxy-3-methoxyphenyl)ethylene => 2 Vanillin
  1,2-bis(4-hydroxy-3-methoxyphenyl)ethylene:oxygen oxidoreductase (alpha-beta-bond-cleaving), rxn00034; EC 1.13.11.43; KEGG R00043; MetaCyc LIGNOSTILBENE-ALPHA-BETA-DIOXYGENASE-RXN; also called (alpha-beta-bond-cleaving); 1,2-Bis(4-hydroxy-3-methoxyphenyl)ethylene:oxygen oxidoreductase; 1,2-bis(4-hydroxy-3-methoxyphenyl)ethylene:oxygen oxidoreductase (alphabeta-bond-cleaving); lignostilbene alphabeta-dioxygenase
O2 + Linoleate => 8(R)-HPODE
  linoleate:oxygen (8R)-oxidoreductase, rxn04867; EC 1.13.11.44, 1.13.11.60; KEGG R07061; MetaCyc RXN-12756; Rhea 25395, 25396, 25397, 25398; also called 5,8-LDS (bifunctional enzyme); 5,8-linoleate diol synthase (bifunctional enzyme); 7,8-LDS (bifunctional enzyme); 7,8-linoleate diol synthase (bifunctional enzyme)
8(R)-HPODE => (7S,8S)-DiHODE
  (8R,9Z,12Z)-8-hydroperoxyoctadeca-9,12-dienoate hydroxymutase [(7S,8S,9Z,12Z)-7,8-dihydroxyoctadeca-9,12-dienoate-forming], rxn04868; EC 1.13.11.44, 5.4.4.6; KEGG R07062; Rhea 25399, 25400, 25401, 25402
O2 + Linoleate => (9Z,12Z)-(11S)-11-Hydroperoxyoctadeca-9,12-dienoate
  linoleate:oxygen 11S-oxidoreductase, rxn03984; EC 1.13.11.45; KEGG R05718; MetaCyc 1.13.11.45-RXN; Rhea 18993, 18994, 18995, 18996; also called linoleate 11-lipoxygenase; linoleate dioxygenase, manganese lipoxygenase
O2 + Linoleate => linoleic acid hydroperoxide
  unnamed reaction, rxn42582; EC 1.13.11.45; MetaCyc 1.13.11.45-RXN
O2 + p-hydroxyphenylpyruvate => CO2 + 4-Hydroxymandelate
  4-hydroxyphenylpyruvate:oxygen oxidoreductase (decarboxylating), rxn04029; EC 1.13.11.46; KEGG R05778; MetaCyc 1.13.11.46-RXN; also called 4-hydroxymandelate synthase; 4-hydroxyphenylpyruvate dioxygenase II
O2 + p-hydroxyphenylpyruvate => CO2 + (S)-4-Hydroxymandelate
  4-hydroxyphenylpyruvate:oxygen oxidoreductase (decarboxylating), rxn11674; EC 1.13.11.46; KEGG R06632; Rhea 21376, 21377, 21378, 21379
O2 + p-hydroxyphenylpyruvate => CO2 + (R)-4-Hydroxymandelate
  4-hydroxyphenylpyruvate:oxygen oxidoreductase (decarboxylating), rxn15552; EC 1.13.11.46; KEGG R05778
O2 + Quinoline-3,4-diol => H+ + CO + Formylanthranilate
  quinoline-3,4-diol 2,4-dioxygenase (carbon monoxide-forming), rxn03364; EC 1.13.11.47; KEGG R04915, R05719; MetaCyc 1.13.11.47-RXN; Rhea 17949, 17950, 17951, 17952; also called (1H)-3-hydroxy-4-oxoquinoline 2,4-dioxygenase; 3-hydroxy-1H-quinolin-4-one 2,4-dioxygenase (CO-forming); 3-hydroxy-4(1H)-one, 2,4-dioxygenase; 3-hydroxy-4-oxo-1,4-dihydroquinoline 2,4-dioxygenase
O2 + 2-Methylquinoline-3,4-diol => H+ + CO + N-Acetylanthranilate
  2-methylquinoline-3,4-diol 2,4-dioxygenase (carbon monoxide-forming), rxn03495; EC 1.13.11.48; KEGG R05155, R05720; MetaCyc 1.13.11.48-RXN; Rhea 21572, 21573, 21574, 21575; also called (1H)-3-hydroxy-4-oxoquinaldine 2,4-dioxygenase; 3-hydroxy-2-methyl-1H-quinolin-4-one 2,4-dioxygenase (CO-forming); 3-hydroxy-2-methylquinolin-4-one 2,4-dioxygenase
O2 + H+ <=> Chlorite
  chloride:oxygen oxidoreductase, rxn03987; EC 1.13.11.49; not balanced as written (MI:Cl:1/H:-1|CI:-1)
O2 + Cl- <=> Chlorite
  chloride:oxygen oxidoreductase, rxn06953; EC 1.13.11.49; KEGG R05721; MetaCyc 1.13.11.49-RXN; Rhea 21404, 21405, 21406, 21407; also called [Chlorite dismutase]; chlorite O2-lyase; not balanced as written (CI:1)
O2 + Cl- <=> Chlorite
  [Chlorite dismutase], rxn17060; EC 1.13.11.49; KEGG R05721; MetaCyc 1.13.11.49-RXN; Rhea 21404, 21405, 21406, 21407; also called chloride:oxygen oxidoreductase; chlorite O2-lyase; not balanced as written (CI:1); obsolete duplicate of rxn06953
O2 + Acetylacetone => Acetate + H+ + 2-Oxopropanal
  acetylacetone:oxygen oxidoreductase, rxn04964; EC 1.13.11.50; KEGG R07183; MetaCyc RXN-12017; Rhea 12877, 12878, 12879, 12880; also called Dke1; acetylacetone dioxygenase; acetylacetone-cleaving enzyme; diketone cleaving dioxygenase
O2 + 9'-cis-Neoxanthin => Xanthoxin + C25-Allenic-apo-aldehyde
  9'-cis-Neoxanthin:9-cis-epoxycarotenoid dioxygenase, rxn04761; EC 1.13.11.51; KEGG R06952; MetaCyc RXN-698; Rhea 19677, 19678, 19679, 19680; also called 9-cis-epoxycarotenoid 11,12-dioxygenase; 9-cis-epoxycarotenoid dioxygenase; AtNCED3; NCED
O2 + 9-cis-Violaxanthin => Xanthoxin + C25-Epoxy-apo-aldehyde
  9-cis-Violaxanthin:9-cis-epoxycarotenoid dioxygenase, rxn04762; EC 1.13.11.51; KEGG R06953; MetaCyc RXN-7974; Rhea 16541, 16542, 16543, 16544; also called 9-cis-epoxycarotenoid 11,12-dioxygenase; 9-cis-epoxycarotenoid dioxygenase; AtNCED3; NCED
O2 + 9-cis-Epoxycarotenoid <=> Xanthoxin + 12'-apo-Carotenal
  9-cis-epoxycarotenoid 11,12-dioxygenase, rxn16526; EC 1.13.11.51; KEGG R09682
O2 + 9'-cis-Neoxanthin => Xanthoxin + C25-Allenic-apo-aldehyde
  NCED, rxn24215; EC 1.13.11.51; KEGG R06952; MetaCyc RXN-698; Rhea 19677, 19678, 19679, 19680; also called 9'-cis-Neoxanthin:9-cis-epoxycarotenoid dioxygenase; 9-cis-epoxycarotenoid 11,12-dioxygenase; 9-cis-epoxycarotenoid dioxygenase; AtNCED3; obsolete duplicate of rxn04761
O2 + 9-cis-Epoxycarotenoids <=> Xanthoxin + 12-apo-Carotenals
  NCED, rxn24539; EC 1.13.11.51; MetaCyc RXN-7973; also called 9-cis-epoxycarotenoid 11,12-dioxygenase; 9-cis-epoxycarotenoid dioxygenase; AtNCED3; PvNCED1
O2 + 9'-cis-Neoxanthin <=> Xanthoxin + (3S,5R,6R)-5,6-dihydroxy-6,7-didehydro-5,6-dihydro-12'-apo-beta-caroten-12'-al
  RXN-7975.c, rxn28378; EC 1.13.11.51; not balanced as written (CPDFORMERROR)
O2 + 9-cis-Epoxycarotenoids <=> Xanthoxin + 12-apo-Carotenals
  RXN-7973.d, rxn39040; EC 1.13.11.51; MetaCyc RXN-7973; also called 9-cis-epoxycarotenoid 11,12-dioxygenase; 9-cis-epoxycarotenoid dioxygenase; AtNCED3; NCED; obsolete duplicate of rxn24539
O2 + 9-cis-Violaxanthin => Xanthoxin + C25-Epoxy-apo-aldehyde
  RXN-7974.d, rxn39041; EC 1.13.11.51; KEGG R06953; MetaCyc RXN-7974; Rhea 16541, 16542, 16543, 16544; also called 9-cis-Violaxanthin:9-cis-epoxycarotenoid dioxygenase; 9-cis-epoxycarotenoid 11,12-dioxygenase; 9-cis-epoxycarotenoid dioxygenase; AtNCED3; obsolete duplicate of rxn04762
O2 + 5-Hydroxy-L-tryptophan => 5-Hydroxy-N-formylkynurenine
  5-hydroxy-L-tryptophan:oxygen 2,3-dioxygenase (indole-decyclizing), rxn01949; EC 1.13.11.52; KEGG R02702
O2 + Serotonin => Formyl-5-hydroxykynurenamine
  5-hydroxytryptamine:oxygen 2,3-dioxygenase (indole-decyclizing), rxn02082; EC 1.13.11.52; KEGG R02909
O2 + Melatonin => Formyl-N-acetyl-5-methoxykynurenamine
  melatonin:oxygen 2,3-dioxygenase (indole-decyclizing), rxn02592; EC 1.13.11.52; KEGG R03628
O2 + D-Tryptophan => N-Formyl-D-kynurenine
  D-tryptophan:oxygen 2,3-oxidoreductase (decyclizing), rxn05090; EC 1.13.11.52; KEGG R07362; Rhea 14189, 14190, 14191, 14192
O2 + D-Tryptophan => N-Formylkynurenine
  indoleamine 2,3-dioxygenase, rxn25058; EC 1.13.11.52; MetaCyc RXN-8664; also called D-tryptophan:oxygen 2,3-oxidoreductase (decyclizing); IDO (ambiguous); tryptophan pyrrolase (ambiguous)
O2 + 1,2-dihydroxy-3-keto-5-methylthiopentene => Formate + H+ + CO + 3-Methylthiopropionate
  1,2-dihydroxy-5-(methylthio)pent-1-en-3-one:oxygen oxidoreductase (formate- and CO-forming), rxn05091; EC 1.13.11.53; KEGG R07363; MetaCyc R146-RXN; BiGG DKMD3M; Rhea 14161, 14162, 14163, 14164; also called (formate- and CO-forming); 1,2-dihydroxy-3-keto-5-methylthiopentene dioxygenase (3-methylthiopropionate); 2-hydroxy-3-keto-5-thiomethylpent-1-ene dioxygenase (ambiguous); ARD
O2 + 1,2-dihydroxy-3-keto-5-methylthiopentene => Formate + 2 H+ + 4-methylthio 2-oxobutyrate
  1,2-dihydroxy-5-(methylthio)pent-1-en-3-one:oxygen oxidoreductase (formate-forming), rxn05092; EC 1.13.11.54; KEGG R07364; MetaCyc R147-RXN; BiGG DKMD2K; Rhea 24504, 24505, 24506, 24507; also called (formate-forming); 1,2-dihydroxy-3-keto-5-methylthiopentene dioxygenase (2-keto-4-methylthiobutyrate); 1,2-dihydroxy-5-(methylthio)pent-1-en-3-one:oxygen oxidoreductase; 2-hydroxy-3-keto-5-thiomethylpent-1-ene dioxygenase (ambiguous)
O2 + 1,2-dihydroxy-3-keto-5-methylthiopentene => Formate + 2 H+ + 4-methylthio 2-oxobutyrate
  1,2-dihydroxy-5-(methylthio)pent-1-en-3-one:oxygen oxidoreductase, rxn32462; EC 1.13.11.54; KEGG R07364; MetaCyc R147-RXN; BiGG DKMD2K; Rhea 24504, 24505, 24506, 24507; also called (formate-forming); 1,2-dihydroxy-3-keto-5-methylthiopentene dioxygenase (2-keto-4-methylthiobutyrate); 1,2-dihydroxy-5-(methylthio)pent-1-en-3-one:oxygen oxidoreductase (formate-forming); 2-hydroxy-3-keto-5-thiomethylpent-1-ene dioxygenase (ambiguous); obsolete duplicate of rxn05092
4 H2O + O2 + 4 S => 4 H+ + 2 Sulfite + 2 H2S
  sulfur:oxygen oxidoreductase (hydrogen-sulfide- and sulfite-forming), rxn05093; EC 1.13.11.55; KEGG R07365; MetaCyc 1.13.11.55-RXN; Rhea 13957, 13958, 13959, 13960; also called SOR; sulfur oxygenase; sulfur oxygenase reductase; sulfur oxygenase/reductase
4 H2O + O2 + 4 S => 4 H+ + 2 Sulfite + 2 H2S
  sulfur oxygenase reductase, rxn17061; EC 1.13.11.55; KEGG R07365; MetaCyc 1.13.11.55-RXN; Rhea 13957, 13958, 13959, 13960; also called SOR; sulfur oxygenase; sulfur oxygenase/reductase; sulfur:oxygen oxidoreductase (hydrogen-sulfide- and sulfite-forming); obsolete duplicate of rxn05093
O2 + Gallate => 2 H+ + 4-Oxalomesaconate
  gallate:oxygen oxidoreductase, rxn16409; EC 1.13.11.57; KEGG R09565; MetaCyc GALLATE-DIOXYGENASE-RXN; also called GalA; gallate dioxygenase
O2 + Linoleate => 9(S)-HPOD
  linoleate:oxygen 9-oxidoreductase, rxn04863; EC 1.13.11.58; KEGG R07057; MetaCyc RXN-8495; Rhea 30291, 30292, 30293, 30294; also called 9-lipoxygenase; 9S-LOX; 9S-lipoxygenase; LOX1 (gene name)
O2 + Linoleate => 9(S)-HPOD
  linoleate 9-lipoxygenase, rxn28400; EC 1.13.11.58; KEGG R07057; MetaCyc RXN-8495; Rhea 30291, 30292, 30293, 30294; also called 9-lipoxygenase; 9S-LOX; 9S-lipoxygenase; LOX1 (gene name); obsolete duplicate of rxn04863
O2 + Torulene => 3-Methylbut-2-enal + 4'-Apo-beta,psi-caroten-4'-al
  torulene:oxygen 4',5'-oxidoreductase (bond-cleaving), rxn16624; EC 1.13.11.59; KEGG R09782; MetaCyc RXN-11989; Rhea 31519, 31520, 31521, 31522; also called CAO-2; CarT; torulene dioxygenase; torulene:oxygen oxidoreductase
O2 + Linolenate => (9R,10E,12Z,15Z)-9-Hydroperoxyoctadeca-10,12,15-trienoate
  alpha-linolenate:oxygen (9R)-oxidoreductase, rxn16651; EC 1.13.11.61; KEGG R09810; MetaCyc RXN-12759; Rhea 31687, 31688, 31689, 31690; also called (9R)-LOX; NspLOX; linoleate 9R-dioxygenase; linolenate 9R-lipoxygenase
O2 + Linoleate => (8E,10R,12Z)-10-Hydroperoxy-8,12-octadecadienoate
  linoleate:oxygen (10R)-oxidoreductase, rxn16652; EC 1.13.11.62; KEGG R09811; MetaCyc RXN-12761; Rhea 31695, 31696, 31697, 31698; also called (10R)-dioxygenase; 10R-DOX; 10R-dioxygenase; linoleate 10R-lipoxygenase
O2 + beta-Carotene => 2 Retinal
  beta-Carotene:oxygen 15,15'-oxidoreductase (bond-cleaving), rxn00025; EC 1.13.11.63, 1.14.99.36; KEGG R00032; MetaCyc 1.14.99.36-RXN, RXN-13374; Rhea 32887, 32888, 32889, 32890; also called beta-carotene 15,15'-dioxygenase, carotene dioxygenase; beta-carotene 15,15'-monooxygenase; carotene 15,15'-dioxygenase
O2 + beta-Carotene => 2 Retinal
  beta-carotene 15,15'-monooxygenase, rxn35456; EC 1.13.11.63, 1.14.99.36; KEGG R00032; MetaCyc 1.14.99.36-RXN, RXN-13374; Rhea 32887, 32888, 32889, 32890; also called beta-Carotene:oxygen 15,15'-oxidoreductase (bond-cleaving); beta-carotene 15,15'-dioxygenase, carotene dioxygenase; beta-carotene:oxygen 15,15'-oxidoreductase (bond-cleaving); carotene 15,15'-dioxygenase; obsolete duplicate of rxn00025
O2 + Zeaxanthin => 11-cis-3-Hydroxyretinal + all-trans-3-Hydroxyretinal
  zeaxanthin:oxygen 15,15'-oxidoreductase (bond-cleaving, cis-isomerizing), rxn40069; EC 1.13.11.65; KEGG R10192; Rhea 33931, 33932, 33933, 33934
O2 + beta-Carotene => Retinal + 11-cis-Retinal
  unnamed reaction, rxn41484; EC 1.13.11.65; MetaCyc RXN-13364
O2 + 8'-apo-beta-Carotenol => 14'-apo-beta-Carotenal + 2-Methyl-6-oxohepta-2,4-dienal
  8'-apo-beta-Carotenol:O2 oxidoreductase, rxn03629; EC 1.13.11.67, 1.13.12.12; MetaCyc 1.13.12.12-RXN
O2 + 8'-apo-beta-Carotenol => 14'-apo-beta-Carotenal + 7-Hydroxy-6-methylhepta-3,5-dienal
  8'-apo-beta-Carotenol:O2 oxidoreductase, rxn14139; EC 1.13.11.67, 1.13.12.12; KEGG R08889; MetaCyc 1.13.12.12-RXN; Rhea 26023, 26024, 26025, 26026; also called apo-beta-carotenoid-14',13'-dioxygenase
O2 + beta-apo-10'-carotenal => 13'-apo-beta-carotenone + (2E,4E,6E)-4-methylocta-2,4,6-trienedial
  RXN-12393.c, rxn22862; EC 1.13.11.70; KEGG R10560; MetaCyc RXN-12393; Rhea 26401, 26402, 26403, 26404; also called all-trans-10'-apo-beta-carotenal:O2 oxidoreductase (13,14-cleaving); all-trans-beta-apo-10'-carotenal 13,14-cleaving dioxygenase
O2 + beta-Carotene => beta-Ionone + beta-apo-10'-carotenal
  beta-carotene-9',10'-dioxygenase, rxn21095; EC 1.13.11.71, 1.14.99.-; KEGG R10559; MetaCyc RXN-10741; Rhea 26389, 26390, 26391, 26392; also called all-trans-beta-carotene-9',10'-cleaving dioxygenase; all-trans-beta-carotene:O2 oxidoreductase (9',10'-cleaving)
O2 + 2-Hydroxyethylphosphonate => Formate + H+ + Hydroxymethylphosphonate
  RXN-10824.c, rxn21140; EC 1.13.11.72; KEGG R08864; MetaCyc RXN-10824; Rhea 34791, 34792, 34793, 34794; also called 2-hydroxyethylphosphonate:O2 1,2-oxidoreductase (hydroxymethylphosphonate forming)
O2 + 2-Hydroxyethylphosphonate => H+ + H2CO3 + MePn
  2-hydroxyethylphosphonate:O2 1,2-oxidoreductase (methylphosphonate forming), rxn40068; EC 1.13.11.73; KEGG R10191; MetaCyc RXN-13856; Rhea 34615, 34616, 34617, 34618
O2 + 2-amino-5-methylphenol => 2-amino-5-methyl-muconate semialdehyde
  RXN-8832.c, rxn25179; EC 1.13.11.74; MetaCyc RXN-8832
O2 + all-trans-8'-Apo-beta-carotenal => Retinal + (2E,4E,6E)-2,6-Dimethylocta-2,4,6-trienedial
  all-trans-8'-apo-beta-carotenal:oxygen 15,15'-oxidoreductase (bond-cleaving), rxn16443; EC 1.13.11.75, 1.14.99.41; KEGG R09601; MetaCyc RXN-11783; Rhea 26385, 26386, 26387, 26388; also called 8'-apo-beta-carotenal 15,15'-oxygenase; ACO; Diox1; all-trans-8'-apo-beta-carotenal 15,15'-oxygenase
O2 + 2-amino-5-chlorophenol => 2-amino-5-chloromuconate semialdehyde
  RXN-8836.c, rxn25183; EC 1.13.11.76; KEGG R10521; MetaCyc RXN-8836; Rhea 37543, 37544, 37545, 37546; also called 2-amino-5-chlorophenol:oxygen 1,6-oxidoreductase (decyclizing)
O2 + 2-amino-5-chlorophenol => (2Z,4Z)-2-amino-5-chloro-6-oxohexa-2,4-dienoate
  unnamed reaction, rxn40552; EC 1.13.11.76; MetaCyc RXN-8836
O2 + Oleate => (8E,10S)-10-Hydroperoxyoctadeca-8-enoate
  oleate:oxygen (10S)-oxidoreductase, rxn40334; EC 1.13.11.77; KEGG R10576; MetaCyc RXN-14923; Rhea 37907, 37908, 37909, 37910
O2 + Linoleate => (8E,10S,12Z)-10-Hydroperoxyoctadeca-8,12-dienoate
  linoleate:oxygen (10S)-oxidoreductase, rxn40335; EC 1.13.11.77; KEGG R10577; MetaCyc RXN-14925; Rhea 37919, 37920, 37921, 37922
O2 + 1-Hydroxy-2-aminoethylphosphonate => Phosphate + Glycine + 2 H+
  2-amino-1-hydroxyethylphosphonate:oxygen 1-oxidoreductase (glycine-forming), rxn40456; EC 1.13.11.78; KEGG R10722; MetaCyc RXN-15310; Rhea 41444, 41445, 41446, 41447
O2 + FMNH2 => H2O + D-Erythrose4-phosphate + Dimethylbenzimidazole
  R09083, rxn15951; EC 1.13.11.79, 1.14.99.40; KEGG R09083; not balanced as written (MI:C:-4/H:-2/N:-2/O:-3)
O2 + FMNH2 => H+ + D-Erythrose4-phosphate + Dimethylbenzimidazole + dialurate
  unnamed reaction, rxn41287; EC 1.13.11.79; MetaCyc RXN-8771
O2 + 3,5-Dihydroxyphenylacetyl-CoA => CoA + H+ + 3,5-Dihydroxyphenylglyoxylate
  3,5-dihydroxyphenylacetyl-CoA:oxygen oxidoreductase (3,5-dihydroxyphenylglyoxylate-forming), rxn04473; EC 1.13.11.80; KEGG R06624; MetaCyc RXN-16269; Rhea 44632, 44633, 44634, 44635
O2 + Dihydroneopterin => Formate + H+ + Glycolaldehyde + 7,8-dihydroxanthopterin
  unnamed reaction, rxn46886; EC 1.13.11.81; MetaCyc RXN-16480
O2 + all-trans-8'-Apo-beta-carotenal => 13'-apo-beta-carotenone + 14,8'-diapocarotene-14,8'-dial
  unnamed reaction, rxn40628; EC 1.13.11.82; MetaCyc RXN-14333; Rhea 36043, 36044, 36045, 36046
O2 + 3-Dimethylallyl-4-hydroxyphenylpyruvate => CO2 + 3-Dimethylallyl-4-hydroxymandelic acid
  R06758, rxn04579; EC 1.13.11.83; KEGG R06758; MetaCyc RXN-14671; Rhea 52908, 52909, 52910, 52911
2 O2 + Zeaxanthin => Crocetin dialdehyde + 2 (3S)-3-Hydroxycyclocitral
  zeaxanthin:oxygen oxidoreductase (7,8-cleaving), rxn16445; EC 1.13.11.84, 1.14.99.42; KEGG R09603; MetaCyc RXN-8469; Rhea 26397, 26398, 26399, 26400; also called CsZCD; zeaxanthin 7,8(7',8')-cleavage dioxygenase; zeaxanthin 7,8-dioxygenase
2 O2 + Zeaxanthin => Crocetin dialdehyde + 2 (3S)-3-Hydroxycyclocitral
  CsZCD, rxn24943; EC 1.13.11.84, 1.14.99.42; KEGG R09603; MetaCyc RXN-8469; Rhea 26397, 26398, 26399, 26400; also called zeaxanthin 7,8(7',8')-cleavage dioxygenase; zeaxanthin 7,8-dioxygenase; zeaxanthin:oxygen oxidoreductase (7,8-cleaving); obsolete duplicate of rxn16445
O2 + cis-14-isoprene <=> (4Z,8Z)-4,8-dimethyl-12-oxotrideca-4,8-dienal
  unnamed reaction, rxn41912; EC 1.13.11.85; MetaCyc RXN-19029; not balanced as written (MI:R:-2)
O2 + 5-aminosalicylate => H+ + (2Z,4E)-4-amino-6-oxohepta-2,4-dienedioate
  unnamed reaction, rxn43702; EC 1.13.11.86; MetaCyc RXN-19523; Rhea 56840, 56841, 56842, 56843